Hspa2 (MGI:MGI:96243)
GO-CAM causal activity model. Organism: Mus musculus.

Annotated activities:
- Hspa2 has glycolipid binding [direct assay: PMID 9337084]
- Hspa2 acts causally upstream of or within male meiosis I [mutant phenotype: PMID 9409676]
- Hspa2 acts causally upstream of or within positive regulation of G2/M transition of mitotic cell cycle [mutant phenotype: PMID 9247342]
- Hspa2 acts causally upstream of or within male meiotic nuclear division [mutant phenotype: PMID 8622925]
- Hspa2 acts causally upstream of or within spermatid development [mutant phenotype: PMID 8622925]
- Hspa2 acts causally upstream of or within synaptonemal complex disassembly (occurs in spermatocyte) [mutant phenotype: PMID 9409676]
- Hspa2 acts causally upstream of or within positive regulation of protein phosphorylation [mutant phenotype: PMID 9247342]
- Hspa2 has protein binding; input Cdk1 [physical interaction: PMID 9247342]
- Hspa2 has protein binding; input Rabl2; occurs in testis [physical interaction: PMID 23055941]
- Hspa2 has protein binding; input Dnajb3 [physical interaction: PMID 11466217]
- Hspa2 has protein binding; input Catsper1 [physical interaction: PMID 17478420]
Other statements:
- Hspa2 (located in cell surface) [direct assay: PMID 9337084]
- Hspa2 (located in male germ cell nucleus (part of spermatid)) [direct assay: PMID 17035236]
- Hspa2 (located in mitochondrion (part of brain)) [high throughput direct assay: PMID 14651853]
- Hspa2 (located in mitochondrion (part of heart)) [high throughput direct assay: PMID 14651853]
- Hspa2 (located in mitochondrion (part of liver)) [high throughput direct assay: PMID 14651853]
- Hspa2 (located in mitochondrion (part of metanephros)) [high throughput direct assay: PMID 14651853]
- Hspa2 (located in synaptonemal complex) [direct assay: PMID 8622925]